Ortholog: deoxyribodipyrimidine photo-lyase
KEGG ortholog K01669
Symbol: phr, PHR1
EC: 4.1.99.3

Functional classification
* KEGG Orthology (KO) > Brite Hierarchies > Protein families: genetic information processing > DNA repair and recombination proteins
* Enzymes > 4. Lyases > 4.1  Carbon-carbon lyases > 4.1.99  Other carbon-carbon lyases > 4.1.99.3  deoxyribodipyrimidine photo-lyase
* DNA repair and recombination proteins > Eukaryotic type > SSBR (single strand breaks repair) > Direct repair
* DNA repair and recombination proteins > Prokaryotic type > SSBR (single strand breaks repair) > Direct repair

Genes in model organisms
* Drosophila melanogaster (fruit fly): phr, CG18853
* Saccharomyces cerevisiae (budding yeast): PHR1
* Arabidopsis thaliana (thale cress): PHR1
* Escherichia coli K-12 MG1655: phr
* Danio rerio (zebrafish): cpdp
* Oryza sativa japonica (Japanese rice): OsCPDII
* Pseudomonas aeruginosa PAO1: phr
* Synechocystis sp. PCC 6803: phr

Cross-references
* COG: COG0415
* GO: 0003904

References
* Hitomi K et al. Bacterial cryptochrome and photolyase: characterization of two photolyase-like genes of Synechocystis sp. PCC6803. Nucleic Acids Res 28:2353-62 (2000) doi:10.1093/nar/28.12.2353
* Sancar GB et al. Sequences of the Escherichia coli photolyase gene and protein. J Biol Chem 259:6033-8 (1984) PMID:6325460
* Ries G et al. UV-damage-mediated induction of homologous recombination in Arabidopsis is dependent on photosynthetically active radiation. Proc Natl Acad Sci U S A 97:13425-9 (2000) doi:10.1073/pnas.230251897
